CSNK2A1 (casein kinase 2 alpha 1)
Gallus gallus, PhosphoSitePlus kinase-substrate dataset

Notation: residue and position, then seven residues on each side, with modifiable residues in lower case

Substrates (3):
- CALD1 (caldesmon 1): S26 RLEAERLsyQRNDDD (in vitro, human kinase); S73 SEVNAQNsVAEEETK in Caldesmon (in vitro, human kinase)
- GJA8 (gap junction protein alpha 8): S364 KAEEEVVsDEVEGPS (in vivo and in vitro, human kinase)
- CTCF (CCCTC-binding factor): S604 GRKRKMRsKKEDssD (in vitro, human kinase); S609 MRsKKEDssDsEENA (in vitro, human kinase); S612 KKEDssDsEENAEPD (in vivo and in vitro, human kinase); S610 RsKKEDssDsEENAE (in vitro, human kinase)
